ISY1: pathway-derived functional interactions
Reactome functional interaction network. Organism: Homo sapiens.

- ISY1 acts on [catalysis, same complex, shared input] C9ORF78, CACTIN, CASC3, CWC25, CWF19L2, DDX41, DHX35, DHX38, DHX8, FAM32A, FAM50A, GCFC2, GPATCH1, LENG1, MAGOH, MAGOHB, NKAP, NSRP1, PPIG, PPIL4, PPWD1, PRKRIP1, PRPF18, RBM8A, SDE2, SLU7, STEEP1, SYF2, TFIP11, UPF3B, WDR70, YJU2.
- ISY1 acts on and is acted on by [catalysis, same complex, shared input] DHX15.
- ISY1 is acted on by [activation] ELL.
- ISY1 is acted on by [catalysis, same complex, shared input] ACIN1, ALYREF, BUD13, CDC40, CHERP, DDX23, DDX39B, DDX42, DDX46, DDX5, DHX9, EFTUD2, FUS, GTF2F1, GTF2F2, HNRNPA1, HNRNPA2B1, HNRNPA3, HNRNPC, HNRNPD, HNRNPF, HNRNPH1, HNRNPH2, HNRNPK, HNRNPL, HNRNPM, HNRNPR, HNRNPU, MFAP1, MTREX, NCBP1, NCBP2, PCBP1, PCBP2, PHF5A, PNN, POLR2A, POLR2B, POLR2C, POLR2D, POLR2E, POLR2F, POLR2G, POLR2H, POLR2I, POLR2J, POLR2K, POLR2L, PQBP1, PRPF6, PRPF8, PTBP1, PUF60, RBM10, RBM17, RBMX, RBMX2, RNPS1, SAP18, SF3A1, SF3A2, SF3A3, SF3B1, SF3B2, SF3B3, SF3B4, SF3B5, SF3B6, SMNDC1, SNIP1, SNRNP200, SNRNP40, SNRPA1, SNRPB, SNRPB2, SNRPD1, SNRPD2, SNRPD3, SNRPE, SNRPF, SNRPG, SNRPN, SRRM1, SRRM2, SRRT, SRSF1, SRSF10, SRSF11, SRSF12, SRSF2, SRSF3, SRSF4, SRSF5, SRSF6, SRSF7, SRSF8, SRSF9, TRA2B, TXNL4A, U2AF1, U2AF1L4, U2AF2, U2SURP, WBP11, YBX1.
- ISY1 is acted on by [catalysis, shared input] IK, PRPF38A, SMU1, TCERG1, UBL5, WBP4, ZMAT2.
- ISY1 is acted on by [catalysis] LIG1, LIG3, XRCC1.
- ISY1 is functionally linked, without direction, to [same complex, shared input] BCAS2, CCDC12, CCNH, CDC5L, CDK7, CTNNBL1, CUL4A, CUL4B, CWC15, CWC22, CWC27, DDB1, DHX16, EIF4A3, ERCC1, ERCC2, ERCC3, ERCC4, ERCC5, ERCC6, ERCC8, GPKOW, GTF2H1, GTF2H2, GTF2H3, GTF2H4, GTF2H5, HSPA8, MNAT1, PCNA, PLRG1, POLD1, POLD2, POLD3, POLD4, POLK, PPIL1, PPIL2, PPIL3, PRPF19, RBX1, RFC1, RFC2, RFC3, RFC4, RFC5, RNF113A, RPA1, RPA2, RPA3, RPS27A, TCEA1, UBA52, UBB, UBC, USP7, UVSSA, XPA.
- ISY1 is functionally linked, without direction, to [same complex] AQR, BUD31, CCAR1, CD2BP2, CLP1, CPSF1, CPSF2, CPSF3, CPSF4, CPSF6, CPSF7, CRNKL1, CSTF1, CSTF2, CSTF2T, CSTF3, DNAJC8, ELAVL1, ELAVL2, FIP1L1, HNRNPA0, HNRNPUL1, NUDT21, PABPN1, PAPOLA, PCF11, PPIE, PRCC, RBM22, RBM5, SNW1, SUGP1, SYMPK, WDR33, XAB2, ZNF830.